A drug

## Properties
* Formula: C12H20O7
* Exact mass: 276.1209
* Mol weight: 276.28

## Efficacy
* Pharmaceutic aid (plasticizer)

The drug described above: Triethyl citrate (NF)
KEGG drug D06228

## Cross-references
* CAS: 77-93-0
* PubChem: 47207886
* ChEBI: 168426
* LigandBox: D06228
* J-GLOBAL: J4.215C
